Complement cascade (SBML model, repository nick0413/Sociofisica) (part 5 of 6)

Organism: Homo sapiens
Publication: PMID 11213801, PMID 15476920, PMID 14698228, PMID 11044372, PMID 3052276
Annotated as: Reactome R-HSA-166658, GO:0006956

In the complement cascade, a panel of soluble molecules rapidly and effectively senses a danger or damage and triggers reactions to provide a response that discriminates among foreign intruders, cellular debris, healthy and altered host cells (Ricklin D et al. 2010). Complement proteins circulate in the blood stream in functionally inactive states. When triggered the complement cascade generates enzymatically active molecules (such as C3/C5 convertases) and biological effectors: opsonins (C3b, C3d and C4b), anaphylatoxins (C3a and C5a), and C5b, which initiates assembly of the lytic membrane attack complex (MAC). Three branches lead to complement activation: the classical, lectin and alternative pathways (Kang YH et al. 2009; Ricklin D et al. 2010). The classical pathway is initiated by C1 complex binding to immune complexes, pentraxins or other targets such as apoptotic cells leading to cleavage of C4 and C2 components and formation of the classical C3 convertase, C4bC2a. The lectin pathway is activated by binding of mannan-binding lectin (MBL) to repetitive carbohydrate residues, or by binding of ficolins to carbohydrate or acetylated groups on target surfaces. MBL and ficolins interact with MBL-associated serine proteases (MASP) leading to cleavage of C4 and C2 and formation of the classical C3 convertase, C4bC2a. The alternative pathway is spontaneously activated by the hydrolysis of the internal thioester group of C3 to give C3(H2O). Alternative pathway activation involves interaction of C3(H2O) and/or previously generated C3b with factor B, which is cleaved by factor D to generate the alternative C3 convertases C3(H2O)Bb and/or C3bBb. All three pathways merge at the proteolytic cleavage of component C3 by C3 convertases to form opsonin C3b and anaphylatoxin C3a. C3b covalently binds to glycoproteins scattered across the target cell surface. This is followed by an amplification reaction that generates additional C3 convertases and deposits more C3b at the local site. C3b can also bind to C3 convertases switching them to C5 convertases, which mediate C5 cleavage leading to MAC formation. Thus, the activation of the complement system leads to several important outcomes: opsonization of target cells to enhance phagocytosis, lysis of target cells via membrane attack complex (MAC) assembly on the cell surface, production of anaphylatoxins C3a/C5a involved in the host inflammatory response, C5a-mediated leukocyte chemotaxis, and clearance of antibody-antigen complexes. The complement system is able to distinguish between pathological and physiological challenges, i.e. the outcomes of complement activation are predetermined by the trigger and are tightly tuned by a combination of initiation events with several regulatory mechanisms. These regulatory mechanisms use soluble (e.g., C4BP, CFI and CFH) and membrane-bound regulators (e.g., CR1, CD46(MCP), CD55(DAF) and CD59) and are coordinated by complement receptors such as CR1, CR2, etc. In response to microbial infection complement activation results in flagging microorganisms with opsonins for facilitated phagocytosis, formation of MAC on cells such as Gram-negative bacteria leading to cell lysis, and release of C3a and C5a to stimulate downstream immune responses and to attract leukocytes. Most pathogens can be eliminated by these complement-mediated host responses, though some pathogenic microorganisms have developed ways of avoiding complement recognition or blocking host complement attack resulting in greater virulence (Lambris JD et al. 2008; Serruto D et al. 2010). All three complement pathways (classical, lectin and alternative) have been implicated in clearance of dying cells (Mevorach D et al. 1998; Ogden CA et al. 2001; Gullstrand B et al.2009; Kemper C et al. 2008). Altered surfaces of apoptotic cells are recognized by complement proteins leading to opsonization and subsequent phagocytosis. In contrast to pathogens, apoptotic cells are believed to induce only a limited complement activation by allowing opsonization of altered surfaces but restricting the terminal pathway of MAC formation (Gershov D et al. 2000; Braunschweig A and Jozsi M 2011). Thus, opsonization facilitates clearance of dying cells and cell debris without triggering danger signals and further inflammatory responses (Fraser DA et al. 2007, 2009; Benoit ME et al. 2012). C1q-mediated complement activation by apoptotic cells has been shown in a variety of human cells: keratinocytes, human umbilical vein endothelial cells (HUVEC), Jurkat T lymphoblastoid cells, lung adenocarcinoma cells (Korb LC and Ahearn JM 1997; Mold C and Morris CA 2001; Navratil JS et al. 2001; Nauta AJ et al. 2004). In addition to C1q the opsonization of apoptotic Jurkat T cells with MBL also facilitated clearance of these cells by both dendritic cells (DC) and macrophages (Nauta AJ et al. 2004). Also C3b, iC3b and C4b deposition on apoptotic cells as a consequence of activation of the complement cascade may promote complement-mediated phagocytosis. C1q, MBL and cleavage fragments of C3/C4 can bind to several receptors expressed on macrophages (e.g. cC1qR (calreticulin), CR1, CR3, CR4) suggesting a potential clearance mechanism through this interaction (Mevorach D et al. 1998; Ogden CA et al. 2001). Apoptosis is also associated with an altered expression of complement regulators on the surface of apoptotic cells. CD46 (MCP) bound to the plasma membrane of a healthy cell protects it from complement-mediated attack by preventing deposition of C3b and C4b, and reduced expression of CD46 on dying cells may lead to enhanced opsonization (Elward K et al. 2005). Upregulation of CD55 (DAF) and CD59 on apoptotic cell surfaces may protect damaged cells against complement mediated lysis (Pedersen ED et al. 2007; Iborra A et al. 2003; Hensel F et al. 2001). In addition, fluid-phase complement regulators such as C4BP, CFH may also inhibit lysis of apoptotic cells by limiting complement activation (Trouw LA et al 2007; Braunschweig A and Jozsi M. 2011). Complement facilitates the clearance of immune complexes (IC) from the circulation (Chevalier J and Kazatchkine MD 1989; Nielsen CH et al. 1997). Erythrocytes bear clusters of complement receptor 1 (CR1 or CD35), which serves as an immune adherence receptor for C3 and/or C4 fragments deposited on IC that are shuttled to liver and spleen, where IC are transferred and processed by tissue macrophages through an Fc receptor-mediated process. Complement proteins are always present in the blood and a small percentage spontaneously activate. Inappropriate activation leads to host cell damage, so on healthy human cells any complement activation or amplification is strictly regulated by surface-bound regulators that accelerate decay of the convertases (CR1, CD55), act as a cofactor for the factor I (CFI)-mediated degradation of C3b and C4b (CR1, CD46), or prevent the formation of MAC (CD59). Soluble regulators such as C4BP, CFH and FHL1 recognize self surface pattern-like glycosaminoglycans and further impair activation. Complement components interact with other biological systems. Upon microbial infection complement acts in cooperation with Toll-like receptors (TLRs) to amplify innate host defense. Anaphylatoxin C5a binds C5a receptor (C5aR) resulting in a synergistic enhancement of the TLR and C5aR-mediated proinflammatory cytokine response to infection. This interplay is negatively modulated by co-ligation of TLR and the second C5a receptor, C5L2, suggesting the existence of complex immunomodulatory interactions (Kohl J 2006; Hajishengallis G and Lambris JD 2010). In addition to C5aR and C5L2, complement receptor 3 (CR3) facilitates TLR2 or TLR4 signaling pathways by promoting a recruitment of their sorting adaptor TIRAP (MAL) to the receptor complex (van Bruggen R et al. 2007; Kagan JC and Medzhitov R 2006). Complement may activate platelets or facilitate biochemical and morphological changes in the endothelium potentiating coagulation and contributing to homeostasis in response to injury (Oikonomopoulou K et al. 2012). The interplay of complement and coagulation also involves cleavage of C3 and C5 convertases by coagulation proteases, generating biologically active anaphylatoxins (Amara U et al. 2010). Complement is believed to link the innate response to both humoral and cell-mediated immunity (Toapanta FR and Ross TM 2006; Mongini PK et al. 1997). The majority of published data is based on experiments using mouse as a model organism. Further characterization of the influence of complement on B or T cell activation is required for the human system, since differences between murine models and the human system are not yet fully determined. Complement is also involved in regulation of mobilization and homing of hematopoietic stem/progenitor cells (HSPCs) from bone marrow to the circulation and peripheral tissue in order to accommodate blood cell replenishment (Reca R et al. 2006). Thus, the complement syst

22. C3a receptor binds anaphylatoxin C3a: C3AR1 [plasma membrane] [plasma membrane] + C3a [extracellular region] [extracellular region] => C3AR1:C3a [plasma membrane] [plasma membrane]
   Reactome R-HSA-444647, PMID 8702752, PMID 19477527, PMID 19601884
   The complement component 3a receptor (C3AR) binds C3a, a 77-amino acid anaphylatoxin generated after proteolytic cleavage of C3 and C5 in response to complement activation. C3a is involved in a variety of inflammatory responses including chemotaxis and activation of granulocytes, mast cells and macrophages (Peng et al. 200, Klos et al. 2009).
23. C3b binds to cell surface: C3b [extracellular region] [extracellular region] + Cell surface [plasma membrane] [plasma membrane] => Cell surface:C3b [plasma membrane] [plasma membrane]
   Reactome R-HSA-981539, PMID 268620, PMID 9914899
   Metastable C3b can bind a wide variety of proteins and carbohydrates expressed on biological surfaces (Coico and Sunshine, 2009; Kimball 2010). This is an essentially random event (Dodds and Law, 1998); binding may be to host or microorganism. However, certain surface sugars have greater C3b binding rates, perhaps explaining variations in microorganism suceptibility (Pangburn, M. in The Complement System, Ed. Rother et al. 1998).
24. Factor H binds to C3b: C3b [extracellular region] [extracellular region] + CFH [extracellular region] [extracellular region] => CFH:C3b [extracellular region] [extracellular region]
   Reactome R-HSA-976768, PMID 301546, PMID 1067618
   Factor H (CFH) regulates the alternative pathway C3 convertase C3bBb and its C3b component both in plasma and at host cell surfaces. FH binds to plasma C3b, making it unavailable, and acts as a cofactor for the factor I-mediated proteolytic inactivation of C3b to iC3b.
25. Complement factor I inactivates C4BP-bound C4b: C4b-binding protein:Factor I [plasma membrane] [plasma membrane] => C4b-binding protein [plasma membrane] [plasma membrane] + 7 C4d [plasma membrane] [plasma membrane] + 7 C4c [extracellular region] [extracellular region] + CFI [extracellular region] [extracellular region]
   Reactome R-HSA-981637, PMID 1386357
   C4b-binding protein is a cofactor in Factor I mediated C4b proteolysis. C4b is cleaved, releasing C4c, leaving C4d bound to the cell surface.
26. Factor H binds to C3bBb: Cell surface:C3b:Bb [plasma membrane] [plasma membrane] + CFH, CFHR3 [extracellular region] [extracellular region] => Cell surface:CFH, CFHR3:C3bBb [plasma membrane] [plasma membrane]
   stimulator: CFH:Host cell surface [plasma membrane] [plasma membrane]
   Reactome R-HSA-977363, PMID 301546, PMID 1067618, PMID 20843825
   Factor H (CFH) binds to C3bBb, leading to displacement of Bb. Complement factor H-related protein 3 (FHR3) has also been reported to bind C3Bb leading to inhibition of C3Bb C3 convertase activity (Fritsche et al. 2010). CFH also acts as a cofactor for the factor I-mediated proteolytic inactivation of C3b to iC3b.
27. Antigen:IgG:C1Q:2xActivated C1R:SERPING1:2xActivated C1S:SERPING1 dissociates: Antigen:IgG:C1Q:2xActivated C1R:SERPING1:2xActivated C1S:SERPING1 [extracellular region] [extracellular region] => Antigen:IgG [plasma membrane] [plasma membrane] + 2 Activated C1S:SERPING1 [extracellular region] [extracellular region] + 2 Activated C1R:SERPING1 [extracellular region] [extracellular region] + C1Q [extracellular region] [extracellular region]
   Reactome R-HSA-8852481, PMID 760802, PMID 110880, PMID 6314572, PMID 475762
   Binding of the plasma protease C1 inhibitor (C1Inh, SERPING1) to the C1s and C1r subunits of the C1 complex leads to C1 disassembly, releasing inactive C1r:C1Inh and C1s:C1Inh complexes (Arlaud et al. 1979, Sim et al. 1979, Ziccardi and Cooper 1979). Thus C1Inh plays an important role in regulating nonspecific complement activation (Ziccardi et al. 1983).
28. C3(H2O):Factor Bb cleaves C3 to C3b and C3a: Complement factor 3 [extracellular region] [extracellular region] => C3b [extracellular region] [extracellular region] + C3a [extracellular region] [extracellular region]
   catalyst: C3(H2O):Bb [extracellular region] [extracellular region]
   Reactome R-HSA-183130, GO:0004252, EC 3.4.19.1, EC 3.4.21.1, EC 3.4.21.10, EC 3.4.21.102, EC 3.4.21.20, EC 3.4.21.21, PMID 3052276
   C3(H2O):Factor Bb is a C3 convertase, sometimes referred to as the initial C3 convertase (iC3). The Factor Bb component catalyzes the hydrolysis of C3 to produce C3b and C3a. This reaction is not known to be directly coupled to the association of C3b complexes with a cell surface. It is believed that a small proportion of C3b spontaneously associates with the cell surface, otherwise it is rapidly inactivated (Muller-Eberhard 1988).
29. Factor I inactivates MCP/CR1-bound C4b/C3b: CFI:CD46, CR1:C4b, C3b complexes [plasma membrane] [plasma membrane] => 2 C4d, iC3b [plasma membrane] [plasma membrane] + 2 C4c, C3f [extracellular region] [extracellular region] + 2 CD46, CR1 [plasma membrane] [plasma membrane] + CFI [extracellular region] [extracellular region]
   catalyst: CFI:CD46, CR1:C4b, C3b complexes [plasma membrane] [plasma membrane]
   Reactome R-HSA-977615, GO:0004252, EC 3.4.19.1, EC 3.4.21.1, EC 3.4.21.10, EC 3.4.21.102, EC 3.4.21.20, EC 3.4.21.21, PMID 6214588, PMID 1386357, PMID 7391570, PMID 702059, PMID 3295051
   Factor I (CFI) cleaves the truncated alpha (a') chain of C4b between Arg-1336 and Asn-1337 and then again between Arg-956 and Thr-957, producing a 16 kDa fragment known as alpha4, derived from the C terminus of the a' chain, followed by a 27 kDa alpha3 fragment. The remaining alpha 2 (C4d) fragment stays covalently bound to the cell membrane while the complex of disulfide-linked alpha3, alpha4, beta chain and gamma chain are released (C4c) into the fluid phase (Fujita et al. 1978).
30. C4b-binding protein binds C4b: C4b-binding protein [plasma membrane] [plasma membrane] + 7 C4b [extracellular region] [extracellular region] => C4-binding protein:C4b [plasma membrane] [plasma membrane]
   Reactome R-HSA-977626, PMID 6222381, PMID 6334079, PMID 670886, PMID 2532155
   The most abundant form of C4b-binding protein (C4BP) consists of seven alpha-chains (70kDa) and one beta-chain (45kDa) all linked by disulphide bonds to form a native protein with a molecular weight of 570kDa (Hilarp et al. 1989). Each alpha chain can bind C4b; it is not known whether full occupancy is necessary for subsequent events. The beta chain binds and inactivates Protein S, a component of the coagulation system. C4BP down-regulates complement activity in several ways: It binds to C4b thus inhibiting the formation of the classical pathway C3 convertase C4bC2a; it acts as a decay accelerating factor for existing convertases, probably by promoting dissociation of C2a; it is a cofactor in Factor I mediated C4b proteolysis.
31. Activation of C5: C5 [extracellular region] [extracellular region] => C5b [extracellular region] [extracellular region] + C5a [extracellular region] [extracellular region]
   catalyst: C5 convertases [plasma membrane] [plasma membrane]
   Reactome R-HSA-173680, GO:0004252, EC 3.4.19.1, EC 3.4.21.1, EC 3.4.21.10, EC 3.4.21.102, EC 3.4.21.20, EC 3.4.21.21, PMID 3183384, PMID 17603557, PMID 3495629, PMID 22500023, PMID 22832194, PMID 11160326
   Cleavage of C5 by C5 convertases is the last enzymatic step in the complement activation. C5 convertases are formed when C3b molecule is covalently deposited in the immediate vicinity of pre-assembled C3 convertases switching them to C5 convertases C4bC2aC3b and C3bBbC3b (Takata Y et al 1987; Kinoshita T et al. 1988; Rawal N and Pangburn MK 2001, 2003). The additional C3b acts like an anvil for C5; it interacts with C5 and presents C5 in the correct conformation for cleavage by the C2a or Bb enzyme. The proteolytic cleavage of C5 generates the small fragment C5a and the large fragment C5b.C5b initiates an assembly of terminal complement components (C6-C9) leading to the formation of membrane attack complex (MAC) on the target surface (Aleshin AE et al. 2012; Hadders MA et al. 2012). MAC di
32. C5AR2 binds anaphylatoxins and thier desArginated derivatives: C5AR2 [plasma membrane] [plasma membrane] + C5AR2 ligands [extracellular region] [extracellular region] => C5AR2:C5AR2 ligands [plasma membrane] [plasma membrane]
   Reactome R-HSA-964811, PMID 11773063, PMID 12540846, PMID 17068344, PMID 19641221
   C5AR2 (GPR77, C5L2) has been described as a receptor for the chemotactic and inflammatory peptides anaphylatoxin C5a, C4a and C3a and even their des-arginated derivatives. Highest binding affinity was for C3a-desArg, also called Acylation Stimulating Protein (ASP), produced from C3a following arginine removal by carboxypeptidases. Binding of C3a and its derivatives has been disputed (Johswich et al. 2006) leading to suggestions that this receptor may be a C5a scavenger. It is weakly coupled to G(i)-mediated signaling pathways and believed to function primarily as a decoy receptor though it can interact with beta arrestin (Van Lith et al. 2009).
33. Factor H binds host cell surface markers: CFH [extracellular region] [extracellular region] + Host cell surface [plasma membrane] [plasma membrane] => CFH:Host cell surface [plasma membrane] [plasma membrane]
   Reactome R-HSA-1006169, PMID 16192651, PMID 762425
   Factor H (CFH) preferentially binds to host cells and surfaces that have negatively charged cell surface polyanions such as heparin and sialic acid commonly found on host cells (Kazatchkine et al. 1979, Meri and Pangburn 1990). This mediates protection of plasma-exposed host structures.
34. C5a receptor binds C5a anaphylatoxin: C5AR1 [plasma membrane] [plasma membrane] + C5a [extracellular region] [extracellular region] => C5AR1:C5a [plasma membrane] [plasma membrane]
   Reactome R-HSA-375395, PMID 1847994, PMID 690134
   C5a (Fernandez HN and Hugli TE, 1978) is a protein fragment released from complement component C5. C5a is a potent anaphylatoxin, causing the release of histamine from mast cells and also being an effective leukocyte attractant. The C5a receptor (complement component 5a receptor 1, C5AR1; Cluster of Differentiation 88, CD88) (Gerard NP and Gerard C, 1991) mediates the pro-inflammatory and chemotactic actions of C5a.
35. CR1 binds C3bBb/C4bC2a: 2 CR1 [plasma membrane] [plasma membrane] + C4bC2a, C3bBb [plasma membrane] [plasma membrane] => CR1:C3bBb, C4bC2a complexes [plasma membrane] [plasma membrane]
   Reactome R-HSA-977375, PMID 293688
   Complement Receptor 1 (CR1) is a widely distributed cell surface protein that is a decay accelerating factor for the conventional (C4bC2a) and alternative (C3bBb) C3 convertases (Coico and Sunshine 2009).
36. Formation of soluble VTN:C5b-C9 : C9(22-559) [extracellular region] [extracellular region] + C8 [extracellular region] [extracellular region] + VTN:C5b:C6:C7 [extracellular region] [extracellular region] => VTN:C5b:C6:C7:C8:C9 [extracellular region] [extracellular region]
   Reactome R-HSA-2530429, PMID 7542572, PMID 2466593, PMID 2465906
   Complement proteins C8 and C9 can bind to VTN:C5b:C6:C7 to form soluble C5b-C9 complex in plasma. The vitronectin binding to C5b-C9 complex prevents C9 polymerization by rendering it water-soluble and lytic inactive.
37. CPN, CPB2 cleave C3a, C5a: C3a, C5a [extracellular region] [extracellular region] => C3a-desArg, C5a-desArg [extracellular region] [extracellular region]
   catalyst: CPN, CBP2 [extracellular region] [extracellular region]
   Reactome R-HSA-8852809, GO:0004181, EC 3.4.17.1, EC 3.4.17.10, EC 3.4.17.17, EC 3.4.17.2, EC 3.4.17.21, EC 3.4.17.22, PMID 4098172, PMID 11939578, PMID 15617514, PMID 17157876, PMID 12670702, PMID 6750606
   Carboxypeptidase N (CPN) is able to inactivate the complement anaphylatoxins C3a, C4a, and C5a (Bokisch and Müller-Eberhard 1970), 74-77 amino acid peptides that are released during complement activation. They mediate smooth muscle contraction, vasodilation, release of histamine from mast cells, and chemotaxis of selective bone marrow derived myeloid cells. C3a and C5a mediate their activities by binding the C3a receptor (C3AR1) and C5a receptor (C5AR1), respectively. CPN regulates these anaphylatoxins by removing their carboxy-terminal arginines, which reduces their biological activities 10-100-fold (Ember et al. 1998). Carboxypeptidase B2 (Plasma carboxypeptidase B, Thrombin-activable fibrinolysis inhibitor, TAF1, CPB2) also can convert C3a and C5a to C3a-desArg and C5a-desArg (Campbell
38. CD46 binds C3b: Cell surface:C3b [plasma membrane] [plasma membrane] + CD46 [plasma membrane] [plasma membrane] => CD46:Cell surface:C3b [plasma membrane] [plasma membrane]
   Reactome R-HSA-1006143, PMID 2481448, PMID 12055245, PMID 1910685
   Membrane cofactor protein (MCP; CD46) is a widely distributed C3b/C4b-binding cell surface glycoprotein which is a cofactor for Complement factor I.
39. C4b binds to cell surface: C4b [extracellular region] [extracellular region] + Cell surface [plasma membrane] [plasma membrane] => Cell surface:C4b [plasma membrane] [plasma membrane]
   Reactome R-HSA-981713, PMID 7391573, PMID 8538770, PMID 12791093, PMID 8495193, PMID 9914899, PMID 6332733
   The cleavage of C4 into C4a and C4b releases an acyl group from the intrachain thioester bond, allowing C4b to bond covalently to any adjacent biological substrates (Dodds and Law 1998). C4 is encoded at two loci, C4A and C4B. The C4b proteins derived from these genes are not identical and have different binding preferences (Law et al 1984, Sepp et al. 1993); C4A-derived C4b binds more efficiently than C4B-derived C4b to amino groups, while C4B-derived C4b is more effective than C4A in binding to hydroxyl groups. The site of C4b deposition is not clearly established (Møller-Kristensen et al. 2003) but generally accepted to be the activating cell membrane surface, though it may be the activating complex itself.
40. Factor H displaces Bb: Cell surface:CFH, CFHR3:C3bBb [plasma membrane] [plasma membrane] => Cell surface:FH,FHR3:C3b [plasma membrane] [plasma membrane] + CFB(260-764) [extracellular region] [extracellular region]
   Reactome R-HSA-977605, PMID 1067618
   Factor H (CFH) greatly accelerates the displacement (decay) of Complement factor Bb from C3b.
41. CL-LK binds carbohydrates on target cell surface: 4 Ca2+ [extracellular region] [extracellular region] + CL-LK:MASP1 dimer:MASP2 dimer [extracellular region] [extracellular region] + Bacterial mannose surface pattern [plasma membrane] [plasma membrane] => CL-LK:MASP1 dimer:MASP2 dimer:Bacterial mannose surface pattern:4xCa2+ [plasma membrane] [plasma membrane]
   Reactome R-HSA-8852509, PMID 26173080, PMID 26489954, PMID 20956340, PMID 27782323, PMID 17179669, PMID 22475410
   Collectin kidney 1 (CL-K1, CL-11, COLEC11) (Keshi et al. 2006) forms disulfide-bridged stable heteromers with collectin liver 1 (CL-L1, COLEC10) (Otahani et al. 1999), with a ratio of one COLEC10 to two COLEC11 polypeptide chains. The majority of plasma COLEC11 was found in complex with COLEC10 (Henriksen et al. 2013). The resulting COLEC10:2xCOLEC11 heterocomplex, termred CL-LK, contains multiple Ca2+ -dependent carbohydrate-recognition domains (CRDs) and collagen-like regions, which allow high-avidity binding (KD ~10-9 M) to target cell surface carbohydrate patterns (Bajic et al. 2015); COLEC11 recognizes L-fucose and D-mannose and the disaccharide D-mannose(alpha1-2)-D-mannose (Keshi et al. 2006, Hansen et al. 2010, Selman and Hansen 2012, ). CL-LK can bind mannose-rich patterns on M. t
42. Factor I inactivates plasma Factor H-bound C3b: CFI:CFH:C3b [extracellular region] [extracellular region] => CFH [extracellular region] [extracellular region] + CFI [extracellular region] [extracellular region] + C3f [extracellular region] [extracellular region] + iC3b [extracellular region] [extracellular region]
   catalyst: CFI:CFH:C3b [extracellular region] [extracellular region]
   Reactome R-HSA-976743, GO:0004252, EC 3.4.19.1, EC 3.4.21.1, EC 3.4.21.10, EC 3.4.21.102, EC 3.4.21.20, EC 3.4.21.21, PMID 6219696
   Complement factor I (CFI) cleaves the alpha chain of C3b at two positions, generating inactivated C3b (iC3b) and a small fragment C3f, which is released. The majority of the alpha chain is retained as two fragments which are tethered by disulphide bonds. iC3b is proteolytically inactive.
43. C4b binding protein displaces C2a: C4 binding protein:C4bC2a [plasma membrane] [plasma membrane] => C4-binding protein:C4b [plasma membrane] [plasma membrane] + 7 C2a [extracellular region] [extracellular region]
   Reactome R-HSA-981680, PMID 293746
   C4 binding protein accelerates the decay of C4bC2a in a dose-dependent fashion. The mechanism of this is poorly understood, but is distinct from Factor I mediated degradation of C4b and believed to represent the displacement of C2a from specific binding sites on C4b (Gigli et al. 1979).
44. Cleavage of C3 by C3 convertases: Complement factor 3 [extracellular region] [extracellular region] => C3b [extracellular region] [extracellular region] + C3a [extracellular region] [extracellular region]
   catalyst: C3 convertases [plasma membrane] [extracellular region]
   Reactome R-HSA-166817, GO:0004252, EC 3.4.19.1, EC 3.4.21.1, EC 3.4.21.10, EC 3.4.21.102, EC 3.4.21.20, EC 3.4.21.21, PMID 15199963, PMID 3495629, PMID 38283, PMID 2993460, PMID 11955431, PMID 20044478
   C4b and C2a bind to form the classical pathway C3-convertase (C4bC2a), C3b and the Bb fragment of Factor B form the alternative pathway C3 convertase (C3bBb). The C3(H2O):Bb C3 convertase is sometimes called the initiating convertase, and the C5 convertases also have C3 convertase activity (Rawal and Pangburn 2001).All three pathways merge at the proteolytic cleavage of component C3 by C3 convertases to form two fragments C3b and C3a. The cleavage of component C3 exposes a reactive thioester bond on C3b, leading to the covalent attachment of C3b to glycoproteins on the target cell surface (Law SK et al. 1979; Tack BF et al. 1980). The opsonization with C3b enables the recruitment of phagocytes (Newman SL et al. 1985; Gadjeva M et al. 1998). In addition, C3b anchors the assembly of C3/C5 co
45. Activation of MASPs: MBL2,FCN:MASPs:carbohydrate patterns [plasma membrane] [plasma membrane] => MBL2,FCN:activated MASPs:carbohydrate patterns [plasma membrane] [plasma membrane]
   Reactome R-HSA-166726, PMID 10925294, PMID 15060079, PMID 22691502, PMID 10946292
   MBL or ficolins binding to carbohydrates on the target surface results in conformational changes in the lectin:MASPs complex. It in turn promotes a cleavage of proenzyme form of MASP between the CCP2 and the serine protease domains, which results in the generation of the active form. The active form of MASP-2 is able to cleave C4 and C2 to generate the C3 convertase (Vorup-Jensen T et al. 2000; Chen CB and Wallis R 2004). The active form of MASP-1 was shown to facilitate the complement activation by either direct cleavage of complex-bound MASP-2 or cleavage of C2 bound to C4 (Matsushita M et al. 2000; Heja D et al. 2012).
46. Spontaneous hydrolysis of C3 thioester: H2O [extracellular region] [extracellular region] + Complement factor 3 [extracellular region] [extracellular region] => C3(H2O) [extracellular region] [extracellular region]
   Reactome R-HSA-173739, PMID 6912277, PMID 6586103, PMID 6903192, PMID 6934510
   The thioester linkage between cysteine residue 1010 and glutamine residue 1013 in the alpha chain of Complement factor 3 (C3) can spontaneously hydrolyze, yielding so-called C3(H2O) (Tack et al. 1980; Pangburn and Muller-Eberhard 1980; Pangburn et al. 1981). Thioester bond hydrolysis causes conformational rearrangements that give C3(H2O) the ability to bind Factor B. The spontaneous hydrolysis rate of C3 under physiological conditions and temperature is about l% per hour, thus the C3b-like properties of C3(H2O) provide a continuous low level initiation of the alternative pathway of complement activation (Pangburn and Muller-Eberhard 1983). If not bound by Factor B, C3(H2O) binds Factor H and is inactivated by Factor I
47. Complement factor I binds C4BP: C4-binding protein:C4b [plasma membrane] [plasma membrane] + CFI [extracellular region] [extracellular region] => C4b-binding protein:Factor I [plasma membrane] [plasma membrane]
   Reactome R-HSA-981658, PMID 702059, PMID 293746
   C4b-binding protein is a cofactor for Complement Factor I (CFI), allowing it to bind and thereby mediating C4b proteolysis.